MOCO_RNA_motif regulon
Yersinia pestis KIM, RegPrecise 3

Biological process: Molybdopterin biosynthesis
Effector: Molybdenum
Regulator family: RF01055
Regulog: MOCO_RNA_motif - Enterobacteriales
Regulator type: RNA regulatory element
Size: 1 genes in 1 operons
Method: comparative genomics reconstruction; positions are relative to the first gene's start codon

Regulated operons:
Operon moaA
  Element: AGCTGAACATAAACT... at -89 (score 96.8)
  moaA (y3023): Molybdenum cofactor biosynthesis protein MoaA
